1,3,5-Trihydroxyxanthone (cpd06984) in ModelSEED biochemistry

formula C13H7O5, charge -1, mass 244.0; SMILES O=c1c2cccc(O)c2oc2cc([O-])cc(O)c12; InChIKey XESIWQIMUSNPRO-UHFFFAOYSA-M

KEGG C10094; MetaCyc CPD-6882

Formed in:
- NADPH + O2 + 2,3',4,6-Tetrahydroxybenzophenone => 2 H2O + NADP + 1,3,5-Trihydroxyxanthone (rxn24300)
Consumed in:
- NADPH + O2 + 2 H+ + 1,3,5-Trihydroxyxanthone => H2O + NADP + Demethylbellidifolin (rxn24302)
- NADPH + O2 + 1,3,5-Trihydroxyxanthone => H2O + NADP + 1,3,5,6-tetrahydroxyxanthone (rxn24303)